Tricin Biosynthesis and Bioengineering
Tricin Biosynthesis and Bioengineering. Pui Ying Lam, et al. Front Plant Sci. 2021;12:733198. PMC8426635, F2

General phenylpropanoid pathway and early flavonoid biosynthetic pathway. PAL, ʟ-phenylalanine ammonia-lyase; PTAL, ʟ-phenylalanine/ʟ-tyrosine ammonia-lyase; C4H, cinnamate 4-hydroxylase; 4CL, 4-hydroxycinnamate:CoA ligase; CHS, chalcone synthase; and CHI, chalcone isomerase. In green: general phenylpropanoid pathway. In purple: flavonoid biosynthetic pathway. In blue: monolignol biosynthetic pathway.
